Pathway figure: Putative regulatory pattern of PoSet1 and PoSet2 on cellulolytic enzyme gene expression
Paper: Normal transcription of cellulolytic enzyme genes relies on the balance between the methylation of H3K36 and H3K4 in Penicillium oxalicum. Yanan Li, et al. Biotechnol Biofuels. 2019;12:198. PMC6700826, F7
Possible Homo sapiens genes, matched automatically to the figure's text: CTD, ME1, ME2, ME3, TF

Caption: Putative regulatory pattern of PoSet1 and PoSet2 on cellulolytic enzyme gene expression. PoSet1 is the sole histone methyltransferase responsible for H3K4me1 and H3K4me2 in P. oxalicum. PoSet1 was preferentially located in the core promoter of target genes via the interactions with other COMPASS subunits (i.e., Swd1, Swd2, Swd3, Bre2, Sdc1, Spp1, and Sgh1), Pol II and general transcription factors, such as TFIID. The methylation of H3K4 is an active marker for the transcription initiation of cellulolytic enzyme genes. PoSet2 is a H3K36 methyltransferase that coordinates transcriptional elongation at the coding regions. The methylation of H3K36 is a repression marker of the transcription of cellulolytic enzyme genes. The repressive Rpd3S complex was recruited by methylated H3K36 and promoting histone tail deacetylation []. PoSet2 antagonized the PoSet1–H3K4me3 pathway by negatively regulating the expression of COMPASS subunits. The balance of H3K36 and H3K4 methylation is required for the normal transcription of cellulolytic enzyme genes
